Pathway: Biosynthesis of secondary metabolites (part 18 of 29)
KEGG reference pathway map01110

Further reactions:
L-Glutamate <=> N-Acetyl-L-glutamate. Reaction R00259: Acetyl-CoA + L-Glutamate <=> CoA + N-Acetyl-L-glutamate [EC 2.3.1.1]. Catalysed by amino-acid N-acetyltransferase (ARG2, K00618); amino-acid N-acetyltransferase (argA, K00619); glutamate N-acetyltransferase / amino-acid N-acetyltransferase (argJ, K00620); N-acetylglutamate synthase (NAGS, K11067); argininosuccinate lyase / amino-acid N-acetyltransferase (argHA, K14681); amino-acid N-acetyltransferase (argAB, K14682); N-acetylglutamate synthase (K22476); N-acetylglutamate synthase (argO, K22477); bifunctional N-acetylglutamate synthase/kinase (K22478).
N-Acetyl-L-glutamate <=> N-Acetyl-L-glutamate 5-phosphate. Reaction R02649: ATP + N-Acetyl-L-glutamate <=> ADP + N-Acetyl-L-glutamate 5-phosphate [EC 2.7.2.8]. Catalysed by acetylglutamate kinase (argB, K00930); N-acetyl-gamma-glutamyl-phosphate reductase / acetylglutamate kinase (ARG56, K12659); bifunctional N-acetylglutamate synthase/kinase (K22478).
Reaction R06977: L-Glutamate + L-Aspartate 4-semialdehyde <=> 2-Oxoglutarate + L-2,4-Diaminobutanoate [EC 2.6.1.76]. Catalysed by diaminobutyrate-2-oxoglutarate transaminase (ectB, dat, K00836).
Links L-2,4-Diaminobutanoate and 1,3-Diaminopropane. Reaction R07650: L-2,4-Diaminobutanoate <=> 1,3-Diaminopropane + CO2 [EC 4.1.1.86]. Catalysed by L-2,4-diaminobutyrate decarboxylase (ddc, K13745).
L-Glutamate <=> gamma-L-Glutamyl-[acp]. Reaction R08905: ATP + L-Glutamate + Acyl-carrier protein <=> ADP + Orthophosphate + gamma-L-Glutamyl-[acp] [EC 6.2.1.39]. Catalysed by [BtrI acyl-carrier protein]--L-glutamate ligase (btrJ, K13559).
gamma-L-Glutamyl-[acp] <=> 4-Aminobutyryl-[acp]. Reaction R08907: gamma-L-Glutamyl-[acp] <=> 4-Aminobutyryl-[acp] + CO2 [EC 4.1.1.95]. Catalysed by L-glutamyl-[BtrI acyl-carrier protein] decarboxylase (btrK, K13560).
4-Aminobutyryl-[acp] <=> 4-(gamma-L-Glutamylamino)butanoyl-[acp]. Reaction R08906: ATP + L-Glutamate + 4-Aminobutyryl-[acp] <=> ADP + Orthophosphate + 4-(gamma-L-Glutamylamino)butanoyl-[acp] [EC 6.2.1.39]. Catalysed by [BtrI acyl-carrier protein]--L-glutamate ligase (btrJ, K13559).
4-(gamma-L-Glutamylamino)butanoyl-[acp] <=> 4-(gamma-L-Glutamylamino)-(2S)-2-hydroxybutanoyl-[acp]. Reaction R08908: 4-(gamma-L-Glutamylamino)butanoyl-[acp] + Reduced FMN + Oxygen <=> 4-(gamma-L-Glutamylamino)-(2S)-2-hydroxybutanoyl-[acp] + FMN + H2O [EC 1.14.14.13]. Catalysed by 4-(gamma-L-glutamylamino)butanoyl-[BtrI acyl-carrier protein] monooxygenase (btrO, K13561).
4-(gamma-L-Glutamylamino)-(2S)-2-hydroxybutanoyl-[acp] + Ribostamycin <=> gamma-L-Glutamyl-butirosin B. Reaction R08909: 4-(gamma-L-Glutamylamino)-(2S)-2-hydroxybutanoyl-[acp] + Ribostamycin <=> Acyl-carrier protein + gamma-L-Glutamyl-butirosin B [EC 2.3.2.19]. Catalysed by ribostamycin:4-(gamma-L-glutamylamino)-(S)-2-hydroxybutanoyl-[BtrI acyl-carrier protein] 4-(gamma-L-glutamylamino)-(S)-2-hydroxybutanoate transferase (btrH, K13563).
gamma-L-Glutamyl-butirosin B <=> Butirosin B. Reaction R08910: gamma-L-Glutamyl-butirosin B <=> Butirosin B + 5-Oxoproline [EC 4.3.2.6]. Catalysed by gamma-L-glutamyl-butirosin B gamma-L-glutamyl cyclotransferase (btrG, K13564).
Reaction R08911: Butirosin B <=> Butirosin A. Catalysed by NAD+-dependent dehydrogenase (btrE, K20569); NADPH-dependent reductase (btrF, K20570).
Links Hydroxymethylbilane and Uroporphyrinogen I. Reaction R03166: Hydroxymethylbilane <=> Uroporphyrinogen I + H2O. Non-enzymatic.
Links Uroporphyrinogen I and Uroporphyrin I. Reaction R04971: Uroporphyrinogen I + Reduced acceptor <=> Uroporphyrin I + Acceptor + 6 H+.
Uroporphyrinogen I <=> Coproporphyrinogen I. Reaction R04972: Uroporphyrinogen I <=> Coproporphyrinogen I + 4 CO2 [EC 4.1.1.37]. Catalysed by uroporphyrinogen decarboxylase (hemE, UROD, K01599).
Links Coproporphyrinogen I and Coproporphyrin I. Reaction R04973: Coproporphyrinogen I + Acceptor <=> Coproporphyrin I + Reduced acceptor + 6 H+.
Coproporphyrinogen III <=> Coproporphyrin III. Reaction R04178: Coproporphyrinogen III + 3 Oxygen <=> Coproporphyrin III + 3 Hydrogen peroxide [EC 1.3.3.15]. Catalysed by protoporphyrinogen/coproporphyrinogen III oxidase (PPOX, hemY, K00231).
Protoporphyrin <=> Magnesium protoporphyrin. Reaction R03877: ATP + Protoporphyrin + Magnesium cation + H2O <=> ADP + Orthophosphate + Magnesium protoporphyrin + 2 H+ [EC 6.6.1.1]. Catalysed by magnesium chelatase subunit H (chlH, bchH, K03403); magnesium chelatase subunit D (chlD, bchD, K03404); magnesium chelatase subunit I (chlI, bchI, K03405).
Magnesium protoporphyrin <=> Magnesium protoporphyrin monomethyl ester. Reaction R04237: S-Adenosyl-L-methionine + Magnesium protoporphyrin <=> S-Adenosyl-L-homocysteine + Magnesium protoporphyrin monomethyl ester [EC 2.1.1.11]. Catalysed by magnesium-protoporphyrin O-methyltransferase (bchM, chlM, K03428).
Magnesium protoporphyrin monomethyl ester <=> 13(1)-Hydroxy-magnesium-protoporphyrin IX 13-monomethyl ester. Reaction R06265: Magnesium protoporphyrin monomethyl ester + NADPH + H+ + Oxygen <=> 13(1)-Hydroxy-magnesium-protoporphyrin IX 13-monomethyl ester + NADP+ + H2O [EC 1.14.13.81]. Catalysed by magnesium-protoporphyrin IX monomethyl ester (oxidative) cyclase (acsF, chlE, K04035).
13(1)-Hydroxy-magnesium-protoporphyrin IX 13-monomethyl ester <=> 13(1)-Oxo-magnesium-protoporphyrin IX 13-monomethyl ester. Reaction R06266: 13(1)-Hydroxy-magnesium-protoporphyrin IX 13-monomethyl ester + NADPH + H+ + Oxygen <=> 13(1)-Oxo-magnesium-protoporphyrin IX 13-monomethyl ester + NADP+ + 2 H2O [EC 1.14.13.81]. Catalysed by magnesium-protoporphyrin IX monomethyl ester (oxidative) cyclase (acsF, chlE, K04035).
13(1)-Oxo-magnesium-protoporphyrin IX 13-monomethyl ester <=> Divinylprotochlorophyllide. Reaction R06267: 13(1)-Oxo-magnesium-protoporphyrin IX 13-monomethyl ester + NADPH + H+ + Oxygen <=> Divinylprotochlorophyllide + NADP+ + 2 H2O [EC 1.14.13.81]. Catalysed by magnesium-protoporphyrin IX monomethyl ester (oxidative) cyclase (acsF, chlE, K04035).
13(1)-Oxo-magnesium-protoporphyrin IX 13-monomethyl ester <=> Divinylprotochlorophyllide. Reaction R06270: 13(1)-Oxo-magnesium-protoporphyrin IX 13-monomethyl ester + S-Adenosyl-L-methionine <=> Divinylprotochlorophyllide + 5'-Deoxyadenosine + L-Methionine [EC 1.21.98.3]. Catalysed by anaerobic magnesium-protoporphyrin IX monomethyl ester cyclase (bchE, K04034).
13(1)-Hydroxy-magnesium-protoporphyrin IX 13-monomethyl ester <=> 13(1)-Oxo-magnesium-protoporphyrin IX 13-monomethyl ester. Reaction R06269: 13(1)-Hydroxy-magnesium-protoporphyrin IX 13-monomethyl ester + S-Adenosyl-L-methionine <=> 13(1)-Oxo-magnesium-protoporphyrin IX 13-monomethyl ester + 5'-Deoxyadenosine + L-Methionine [EC 1.21.98.3]. Catalysed by anaerobic magnesium-protoporphyrin IX monomethyl ester cyclase (bchE, K04034).
Magnesium protoporphyrin monomethyl ester <=> 13(1)-Hydroxy-magnesium-protoporphyrin IX 13-monomethyl ester. Reaction R06268: Magnesium protoporphyrin monomethyl ester + S-Adenosyl-L-methionine + H2O <=> 13(1)-Hydroxy-magnesium-protoporphyrin IX 13-monomethyl ester + 5'-Deoxyadenosine + L-Methionine [EC 1.21.98.3]. Catalysed by anaerobic magnesium-protoporphyrin IX monomethyl ester cyclase (bchE, K04034).
Heme <=> Biliverdin. Reaction R00311: Heme + 3 [Reduced NADPH---hemoprotein reductase] + 3 Oxygen <=> Biliverdin + CO + Fe2+ + 3 [Oxidized NADPH---hemoprotein reductase] + 3 H2O [EC 1.14.14.18]. Catalysed by heme oxygenase 1 (HMOX1, K00510); heme oxygenase 2 (HMOX2, K21418).
Biliverdin <=> (3Z)-Phycocyanobilin. Reaction R05817: Biliverdin + 4 Reduced ferredoxin <=> (3Z)-Phycocyanobilin + 4 Oxidized ferredoxin [EC 1.3.7.5]. Catalysed by phycocyanobilin:ferredoxin oxidoreductase (pcyA, K05371).
Biliverdin <=> 15,16-Dihydrobiliverdin. Reaction R05818: Biliverdin + Reduced ferredoxin <=> 15,16-Dihydrobiliverdin + Oxidized ferredoxin [EC 1.3.7.2]. Catalysed by 15,16-dihydrobiliverdin:ferredoxin oxidoreductase (pebA, K05369).
15,16-Dihydrobiliverdin <=> (3Z)-Phycoerythrobilin. Reaction R05819: 15,16-Dihydrobiliverdin + Reduced ferredoxin <=> (3Z)-Phycoerythrobilin + Oxidized ferredoxin [EC 1.3.7.3]. Catalysed by phycoerythrobilin:ferredoxin oxidoreductase (pebB, K05370).
(3Z)-Phycoerythrobilin <=> Biliverdin. Reaction R09491: (3Z)-Phycoerythrobilin + 2 Oxidized ferredoxin <=> Biliverdin + 2 Reduced ferredoxin [EC 1.3.7.6]. Catalysed by Prochlorococcus phage phycoerythrobilin synthase (pebS, K21796).
Heme <=> Heme O. Reaction R07411: Heme + H2O + trans,trans-Farnesyl diphosphate <=> Heme O + Diphosphate [EC 2.5.1.141]. Catalysed by heme o synthase (COX10, ctaB, K02257).
Heme O <=> Heme A. Reaction R07412: Heme O + H2O + 2 Acceptor <=> Heme A + 2 Reduced acceptor [EC 1.17.99.9]. Catalysed by heme a synthase (COX15, ctaA, K02259).
Heme <=> 5-Oxo-delta-bilirubin. Reaction R10468: Heme + 5 Reduced acceptor + 4 Oxygen <=> 5-Oxo-delta-bilirubin + Fe2+ + Formaldehyde + 5 Acceptor + 4 H2O [EC 1.14.99.48]. Catalysed by heme oxygenase (staphylobilin-producing) (isdG, isdI, K07145).
Heme <=> Biliverdin. Reaction R11579: Heme + 6 Reduced ferredoxin + 3 Oxygen + 6 H+ <=> Biliverdin + Fe2+ + CO + 6 Oxidized ferredoxin + 3 H2O [EC 1.14.15.20]. Catalysed by heme oxygenase (biliverdin-producing, ferredoxin) (HO, pbsA1, K21480).
Heme <=> Biliverdin-IX-delta. Reaction R11816: Heme + 3 Reduced acceptor + 3 Oxygen <=> Biliverdin-IX-delta + CO + Fe2+ + 3 Acceptor + 3 H2O [EC 1.14.99.58]. Catalysed by heme oxygenase (biliverdin-IX-beta and delta-forming) (pigA, hemO, K07215); heme oxygenase (biliverdin-IX-beta and delta-forming) (hutZ, hugZ, K07226).
3-Phospho-D-glycerate <=> 3-Phospho-D-glyceroyl phosphate. Reaction R01512: ATP + 3-Phospho-D-glycerate <=> ADP + 3-Phospho-D-glyceroyl phosphate [EC 2.7.2.3]. Catalysed by phosphoglycerate kinase (PGK, pgk, K00927).
3-Phospho-D-glycerate <=> 3-Phosphonooxypyruvate. Reaction R01513: 3-Phospho-D-glycerate + NAD+ <=> 3-Phosphonooxypyruvate + NADH + H+ [EC 1.1.1.95]. Catalysed by D-3-phosphoglycerate dehydrogenase / 2-oxoglutarate reductase (serA, PHGDH, K00058).
Glycine <=> Hydrogen cyanide. Reaction R05704: Glycine + 2 Acceptor <=> Hydrogen cyanide + CO2 + 2 Reduced acceptor [EC 1.4.99.5]. Catalysed by hydrogen cyanide synthase HcnA (hcnA, K10814); hydrogen cyanide synthase HcnB (hcnB, K10815); hydrogen cyanide synthase HcnC (hcnC, K10816).
L-Serine <=> Pyruvate. Reaction R00220: L-Serine <=> Pyruvate + Ammonia [EC 4.3.1.17, 4.3.1.19]. Catalysed by L-serine dehydratase (sdaA, sdaB, K01752); threonine dehydratase (ilvA, tdcB, K01754); L-serine/L-threonine ammonia-lyase (SDS, SDH, K17989).
L-Serine <=> O-Phospho-L-serine. Reaction R00582: O-Phospho-L-serine + H2O <=> L-Serine + Orthophosphate [EC 3.1.3.3]. Catalysed by phosphoserine phosphatase (serB, PSPH, K01079); phosphoserine / homoserine phosphotransferase (thrH, K02203); phosphoserine phosphatase (psp, K22305); phosphoserine phosphatase (ysaA, K25528).
O-Phospho-L-serine <=> 3-Phosphonooxypyruvate. Reaction R04173: O-Phospho-L-serine + 2-Oxoglutarate <=> 3-Phosphonooxypyruvate + L-Glutamate [EC 2.6.1.52]. Catalysed by phosphoserine aminotransferase (serC, PSAT1, K00831); phosphoserine transaminase (K28205).
L-Serine <=> L-Cysteine. Reaction R00891: L-Serine + Hydrogen sulfide <=> L-Cysteine + H2O [EC 4.2.1.22]. Catalysed by cystathionine beta-synthase (CBS, K01697); cysteine synthase / O-phosphoserine sulfhydrylase / cystathionine beta-synthase (cysO, K10150).
L-Serine <=> L-Cystathionine. Reaction R01290: L-Serine + L-Homocysteine <=> L-Cystathionine + H2O [EC 4.2.1.22]. Catalysed by cystathionine beta-synthase (CBS, K01697); cysteine synthase / O-phosphoserine sulfhydrylase / cystathionine beta-synthase (cysO, K10150).
L-Cystathionine <=> L-Cysteine. Reaction R01001: L-Cystathionine + H2O <=> L-Cysteine + Ammonia + 2-Oxobutanoate [EC 4.4.1.1]. Catalysed by cystathionine gamma-lyase (CTH, K01758); cystathionine gamma-lyase / homocysteine desulfhydrase (mccB, K17217).
L-Cystathionine <=> L-Homocysteine. Reaction R01286: L-Cystathionine + H2O <=> L-Homocysteine + Ammonia + Pyruvate [EC 4.4.1.13]. Catalysed by kynurenine---oxoglutarate transaminase / cysteine-S-conjugate beta-lyase / glutamine---phenylpyruvate transaminase (CCBL, K00816); cysteine-S-conjugate beta-lyase (metC, K01760); cysteine-S-conjugate beta-lyase (patB, malY, K14155).
L-Homocysteine <=> L-Methionine. Reaction R00946: 5-Methyltetrahydrofolate + L-Homocysteine <=> Tetrahydrofolate + L-Methionine [EC 2.1.1.13]. Catalysed by 5-methyltetrahydrofolate--homocysteine methyltransferase (metH, MTR, K00548); methionine synthase / methylenetetrahydrofolate reductase (NADH) (yitJ, K24042).
L-Methionine <=> 4-Methylthio-2-oxobutanoic acid. Reaction R08618: L-Methionine + 2-Oxo acid <=> 4-Methylthio-2-oxobutanoic acid + L-Amino acid [EC 2.6.1.88]. Catalysed by methionine transaminase (BCAT4, K21346).
4-Methylthio-2-oxobutanoic acid <=> 2-(2'-Methylthio)ethylmalic acid. Reaction R08619: 4-Methylthio-2-oxobutanoic acid + Acetyl-CoA + H2O <=> 2-(2'-Methylthio)ethylmalic acid + CoA [EC 2.3.3.17]. Catalysed by methylthioalkylmalate synthase 1 (MAM1, IMS3, K15741); methylthioalkylmalate synthase 3 (MAM3, IMS2, K15742).
Reaction R08620: 2-(2'-Methylthio)ethylmalic acid <=> 3-(2'-Methylthio)ethylmalic acid [EC 4.2.1.170]. Catalysed by 3-isopropylmalate/(R)-2-methylmalate dehydratase large subunit (leuC, IPMI-L, K01703); 3-isopropylmalate/methylthioalkylmalate dehydratase small subunit (MAM-IS, IPMI2, K21359).
3-(2'-Methylthio)ethylmalic acid <=> 2-Oxo-5-methylthiopentanoic acid. Reaction R08621: 3-(2'-Methylthio)ethylmalic acid + NAD+ <=> 2-Oxo-5-methylthiopentanoic acid + CO2 + NADH + H+ [EC 1.1.1.-]. Catalysed by 3-isopropylmalate/methylthioalkylmalate dehydrogenase (MAM-D, IMDH3, K21360).
2-Oxo-5-methylthiopentanoic acid <=> Homomethionine. Reaction R08622: 2-Oxo-5-methylthiopentanoic acid + L-Amino acid <=> Homomethionine + 2-Oxo acid [EC 2.6.1.-]. Catalysed by branched-chain amino acid aminotransferase (ilvE, K00826).
Homomethionine <=> 4-Methylthiobutanaldoxime. Reaction R08665: Homomethionine + 2 [Reduced NADPH---hemoprotein reductase] + 2 Oxygen <=> 4-Methylthiobutanaldoxime + 2 [Oxidized NADPH---hemoprotein reductase] + CO2 + 3 H2O [EC 1.14.14.42]. Catalysed by homomethionine N-monooxygenase (CYP79F1, K12154).
4-Methylthiobutanaldoxime <=> S-(4-Methylthiobutylthiohydroximoyl)-L-cysteine. Reaction R08666: 4-Methylthiobutanaldoxime + L-Cysteine + [Reduced NADPH---hemoprotein reductase] + Oxygen <=> S-(4-Methylthiobutylthiohydroximoyl)-L-cysteine + [Oxidized NADPH---hemoprotein reductase] + 2 H2O [EC 1.14.14.43]. Catalysed by (methylthio)alkanaldoxime N-monooxygenase (CYP83A1, K12156).
S-(4-Methylthiobutylthiohydroximoyl)-L-cysteine <=> 4-Methylthiobutylthiohydroximate. Reaction R08667: S-(4-Methylthiobutylthiohydroximoyl)-L-cysteine + H2O <=> 4-Methylthiobutylthiohydroximate + Pyruvate + Ammonia [EC 4.4.1.-]. Catalysed by S-alkyl-thiohydroximate lyase SUR1 (SUR1, RTY, K11819).
4-Methylthiobutylthiohydroximate <=> 3-Methylthiopropyl-desulfoglucosinolate. Reaction R08668: 4-Methylthiobutylthiohydroximate + UDP-glucose <=> 3-Methylthiopropyl-desulfoglucosinolate + UDP [EC 2.4.1.195]. Catalysed by N-hydroxythioamide S-beta-glucosyltransferase (UGT74B1, K11820).
3-Methylthiopropyl-desulfoglucosinolate <=> Glucoiberverin. Reaction R08669: 3-Methylthiopropyl-desulfoglucosinolate + 3'-Phosphoadenylyl sulfate <=> Glucoiberverin + Adenosine 3',5'-bisphosphate [EC 2.8.2.-]. Catalysed by aromatic desulfoglucosinolate sulfotransferase (ST5A, SOT16, K11821); aliphatic desulfoglucosinolate sulfotransferase (ST5B_C, SOT18_17, K22321).
L-Homocysteine <=> L-Methionine. Reaction R02821: Betaine + L-Homocysteine <=> N,N-Dimethylglycine + L-Methionine [EC 2.1.1.5]. Catalysed by betaine-homocysteine S-methyltransferase (BHMT, K00544).
L-Homocysteine <=> L-Methionine. Reaction R04405: 5-Methyltetrahydropteroyltri-L-glutamate + L-Homocysteine <=> Tetrahydropteroyltri-L-glutamate + L-Methionine [EC 2.1.1.14]. Catalysed by 5-methyltetrahydropteroyltriglutamate--homocysteine methyltransferase (metE, K00549).
L-Homocysteine <=> L-Methionine. Reaction R11063: S-Methyl-L-methionine + L-Homocysteine <=> 2 L-Methionine [EC 2.1.1.10]. Catalysed by homocysteine S-methyltransferase (mmuM, BHMT2, K00547).
D-Glycerate <=> 2-Phospho-D-glycerate. Reaction R08572: D-Glycerate + ATP <=> 2-Phospho-D-glycerate + ADP [EC 2.7.1.165]. Catalysed by glycerate 2-kinase (glxK, garK, K00865); glycerate 2-kinase (gck, gckA, K11529).
2-Phospho-D-glycerate <=> Phosphoenolpyruvate. Reaction R00658: 2-Phospho-D-glycerate <=> Phosphoenolpyruvate + H2O [EC 4.2.1.11]. Catalysed by enolase 1/2/3 (ENO1_2_3, eno, K01689); enolase 4 (ENO4, K27394).
Reaction R01518: 2-Phospho-D-glycerate <=> 3-Phospho-D-glycerate [EC 5.4.2.11, 5.4.2.12]. Catalysed by 2,3-bisphosphoglycerate-dependent phosphoglycerate mutase (PGAM, gpmA, K01834); bisphosphoglycerate/phosphoglycerate mutase (BPGM, K01837); 2,3-bisphosphoglycerate-independent phosphoglycerate mutase (gpmI, K15633); 2,3-bisphosphoglycerate-dependent phosphoglycerate mutase (gpmB, K15634); 2,3-bisphosphoglycerate-independent phosphoglycerate mutase (apgM, K15635).
Ammonia <=> Carbamoyl phosphate. Reaction R00150: ATP + Ammonia + HCO3- <=> ADP + Carbamoyl phosphate + H2O [EC 2.7.2.2]. Catalysed by carbamate kinase (arcC, K00926).
Ammonia <=> L-Glutamine. Reaction R00256: L-Glutamine + H2O <=> L-Glutamate + Ammonia [EC 1.4.1.13, 1.4.1.14, 1.4.7.1, 2.6.1.123, 2.6.1.85, 3.5.1.2, 3.5.1.38, 4.3.2.10, 4.3.3.6, 6.3.4.2, 6.3.5.13, 6.3.5.2, 6.3.5.4, 6.3.5.5]. Catalysed by glutaminase (glsA, GLS, K01425); carbamoyl-phosphate synthase (K01954); carbamoyl-phosphate synthase large subunit (carB, CPA2, K01955); carbamoyl-phosphate synthase small subunit (carA, CPA1, K01956); glutamin-(asparagin-)ase (aspQ, ansB, K05597); carbamoyl-phosphate synthase / aspartate carbamoyltransferase / dihydroorotase (CAD, K11540); carbamoyl-phosphate synthase / aspartate carbamoyltransferase (URA2, K11541); phosphoribosylformylglycinamidine synthase subunit PurQ / glutaminase (purQ, K23265).
Reaction R11249: 1-epi-Valienol 7-phosphate <=> 1-epi-Valienol 1-phosphate. Catalysed by putative phosphohexomutase / phosphatase (salP, K20439).
1-epi-Valienol 1-phosphate <=> NDP-1-epi-valienol. Reaction R11237: 1-epi-Valienol 1-phosphate + Nucleoside triphosphate <=> NDP-1-epi-valienol + Diphosphate [EC 2.7.7.91]. Catalysed by valienol-1-phosphate guanylyltransferase (acbR, vldB, K20427).
NDP-1-epi-valienol <=> Salbostatin 6'-phosphate. Reaction R11250: NDP-1-epi-valienol + 2-Amino-1,5-anhydro-2-deoxyglucitol <=> Salbostatin 6'-phosphate + NDP [EC 2.5.1.135]. Catalysed by validamine 7-phosphate valienyltransferase (valL, salC, K20436).
Salbostatin 6'-phosphate <=> Salbostatin. Reaction R11251: Salbostatin 6'-phosphate + H2O <=> Salbostatin + Orthophosphate [EC 3.1.3.-]. Catalysed by salbostatin 6'-phosphate phosphatase (salE, K20440).
dTDP-4-amino-4,6-dideoxy-D-glucose <=> dTDP-4-hydroxyamino-4,6-dideoxy-alpha-D-glucose. Reaction R11468: dTDP-4-amino-4,6-dideoxy-D-glucose + Reduced ferredoxin + Oxygen <=> dTDP-4-hydroxyamino-4,6-dideoxy-alpha-D-glucose + Oxidized ferredoxin + H2O [EC 1.14.15.-]. Catalysed by aminosugar N-oxygenase (calE10, K21329).
Acarbose <=> Acarbose 7IV-phosphate. Reaction R11184: ATP + Acarbose <=> ADP + Acarbose 7IV-phosphate [EC 2.7.1.187]. Catalysed by acarbose 7IV-phosphotransferase (acbK, K19978).
L-Proline <=> (S)-1-Pyrroline-5-carboxylate. Reaction R01248: L-Proline + NAD+ <=> (S)-1-Pyrroline-5-carboxylate + NADH + H+ [EC 1.5.1.2]. Catalysed by pyrroline-5-carboxylate reductase (proC, K00286).
L-Proline <=> (S)-1-Pyrroline-5-carboxylate. Reaction R01251: L-Proline + NADP+ <=> (S)-1-Pyrroline-5-carboxylate + NADPH + H+ [EC 1.5.1.2]. Catalysed by pyrroline-5-carboxylate reductase (proC, K00286).
L-Proline <=> (S)-1-Pyrroline-5-carboxylate. Reaction R01253: L-Proline + Quinone <=> (S)-1-Pyrroline-5-carboxylate + Hydroquinone [EC 1.5.5.2]. Catalysed by proline dehydrogenase (PRODH, fadM, K00318); RHH-type transcriptional regulator, proline utilization regulon repressor / proline dehydrogenase / delta 1-pyrroline-5-carboxylate dehydrogenase (putA, K13821).
L-Proline <=> (S)-1-Pyrroline-5-carboxylate. Reaction R10507: L-Proline + FAD <=> (S)-1-Pyrroline-5-carboxylate + FADH2 [EC 1.5.-.-]. Catalysed by carbapenem biosynthesis protein, putative proline dehydrogenase (cpmD, carD, K18318); carbapenem biosynthesis protein CpmE (cpmE, carE, K18319).
Pyrrole-2-carbonyl-[pcp] <=> Pyrrole-2-carbonyl-[pcp]. Reaction R06748: Pyrrole-2-carbonyl-[pcp] + Peptidyl-carrier protein <=> Pyrrole-2-carbonyl-[pcp] + Peptidyl-carrier protein. Catalysed by clorobiocin biosynthesis protein CloN2 (cloN2, K12723); clorobiocin biosynthesis protein CloN1 (cloN1, K17626).
Reaction R00847: ATP + Glycerol <=> ADP + sn-Glycerol 3-phosphate [EC 2.7.1.30]. Catalysed by glycerol kinase (glpK, GK, K00864).
Links sn-Glycerol 3-phosphate and Glycerol. Reaction R00841: sn-Glycerol 3-phosphate + H2O <=> Glycerol + Orthophosphate [EC 3.1.3.21]. Catalysed by glycerol-1-phosphatase (GPP, K06116); glycerol-1-phosphatase (K06117); (DL)-glycerol-3-phosphatase (GPP, K24189).
Links Glycerol and Glycerone. Reaction R01034: Glycerol + NAD+ <=> Glycerone + NADH + H+ [EC 1.1.1.6]. Catalysed by glycerol dehydrogenase (gldA, K00005); glycerol dehydrogenase (golD, K22251).
Reaction R01011: ATP + Glycerone <=> ADP + Glycerone phosphate [EC 2.7.1.29]. Catalysed by triose/dihydroxyacetone kinase / FAD-AMP lyase (cyclizing) (DAK, TKFC, K00863); glycerone kinase (dhaK, K28825).
ADP <=> ATP. Reaction R00086: ATP + H2O <=> ADP + Orthophosphate [EC 3.6.1.15, 3.6.1.5, 3.6.1.8, 7.1.2.2, 3.6.1.-]. Catalysed by adenosinetriphosphatase (ENTPD2, K01509); apyrase (ENTPD1_3_8, CD39, K01510); nucleoside-triphosphatase (NTPCR, K06928); apyrase (APY, K14641); Golgi apyrase (YND1, K14642).
Reaction R02757: ATP + 1-Acylglycerol <=> ADP + 1-Acyl-sn-glycerol 3-phosphate [EC 2.7.1.94]. Catalysed by acylglycerol kinase (AGK, K09881).
Links 1-Acyl-sn-glycerol 3-phosphate and 1-Acylglycerol. Reaction R11527: 1-Acyl-sn-glycerol 3-phosphate + H2O <=> 1-Acylglycerol + Orthophosphate [EC 3.1.3.106, 3.1.3.2]. Catalysed by 2-lysophosphatidate phosphatase (PHM8, K23736); 2-lysophosphatidate phosphatase (NPC3, K23737).
Links 1-Acylglycerol and Glycerol. Reaction R01351: 1-Acylglycerol + H2O <=> Glycerol + Fatty acid [EC 3.1.1.23]. Catalysed by acylglycerol lipase (MGLL, K01054); abhydrolase domain-containing protein 16A (ABHD16A, K25824); acylglycerol lipase (MGL2, K28801).
Links Glycerol and D-Glyceraldehyde. Reaction R01036: Glycerol + NAD+ <=> D-Glyceraldehyde + NADH + H+ [EC 1.1.1.21, 1.1.1.72]. Catalysed by aldehyde reductase (AKR1B, K00011).
Links D-Glyceraldehyde and D-Glycerate. Reaction R01752: D-Glyceraldehyde + NAD+ + H2O <=> D-Glycerate + NADH + H+ [EC 1.2.1.3]. Catalysed by aldehyde dehydrogenase (NAD+) (ALDH, K00128); aldehyde dehydrogenase family 9 member A1 (ALDH9A1, K00149); aldehyde dehydrogenase family 7 member A1 (ALDH7A1, K14085).
Links Glycerol and Glycerone. Reaction R01039: Glycerol + NADP+ <=> Glycerone + NADPH + H+ [EC 1.1.1.156]. Catalysed by glycerol 2-dehydrogenase (NADP+) (GCY1, K18097).
Links Glycerol and Triacylglycerol. Reaction R01350: Glycerol + Fatty acid <=> Triacylglycerol [EC 3.1.1.34]. Catalysed by lipoprotein lipase (LPL, K01059).
